Organism: Escherichia coli K-12
EC: 2.7.11.-

Function:
Involved in sugar:hydrogen symporter activity. General (non sugar-specific) component of the phosphoenolpyruvate-dependent sugar phosphotransferase system (sugar PTS). This major carbohydrate active-transport system catalyzes the phosphorylation of incoming sugar substrates concomitantly with their translocation across the cell membrane. The phosphoryl group from phosphoenolpyruvate (PEP) is transferred to the phosphoryl carrier protein HPr by enzyme I. Phospho-HPr then transfers it to the permease (enzymes II/III).

Enzyme or complex: HPr - phosphorylated (Phosphocarrier protein HPr, ptsH, UniProt P0AA04)